A lipid-related gene of Arabidopsis thaliana (LIPID MAPS Proteome Database).

EC Number: 3.4.23.-
Function: Involved in the breakdown of propeptides of storage proteins in protein-storage vacuoles. {ECO:0000250}.
Similarity: Belongs to the peptidase A1 family. {ECO:0000305}.
Similarity: Contains 1 saposin B-type domain. {ECO:0000255 PROSITE-ProRule:PRU00415}.
Subcellular Location: Vacuole {ECO:0000250}.
Tissue Specificity: Expressed in seed pods and dry seeds. {ECO:0000269 PubMed:12230581}.
Reactome pathways: Adaptive Immune System; Immune System; MHC class II antigen presentation
GO function: aspartic-type endopeptidase activity (IEA)
GO process: lipid metabolic process (IEA)
GO component: vacuole (IDA)
Domains: Aspartic peptidase; Aspartic peptidase domain; Aspartic peptidase, active site; Saposin B; Saposin-like; Saposin-like type B, 1; Saposin-like type B, 2

This is AT1G62290, aspartic proteinase A2 (Arabidopsis thaliana).